1-hexadecanoyl-sn-glycero-3-phosphoethanolamine + octadecanoyl-CoA = 1-hexadecanoyl-2-octadecanoyl-sn-glycero-3-phosphoethanolamine + CoA
Rhea reaction RHEA:36011

Left side:
- 1-hexadecanoyl-sn-glycero-3-phosphoethanolamine [1-hexadecanoyl-sn-glycero-3-phosphoethanolamine zwitterion]: CHEBI:73004; formula C21H44NO7P, charge 0; SMILES CCCCCCCCCCCCCCCC(=O)OC[C@@H](O)COP(=O)([O-])OCC[NH3+]
- octadecanoyl-CoA [stearoyl-CoA(4−)]: CHEBI:57394; formula C39H66N7O17P3S, charge -4; SMILES CCCCCCCCCCCCCCCCCC(=O)SCCNC(=O)CCNC(=O)[C@H](O)C(C)(C)COP(=O)([O-])OP(=O)([O-])OC[C@H]1O[C@@H](n2cnc3c(N)ncnc32)[C@H](O)[C@@H]1OP(=O)([O-])[O-]
Right side:
- 1-hexadecanoyl-2-octadecanoyl-sn-glycero-3-phosphoethanolamine [1-hexadecanoyl-2-octadecanoyl-sn-glycero-3-phosphoethanolamine zwitterion]: CHEBI:73006; formula C39H78NO8P, charge 0; SMILES CCCCCCCCCCCCCCCCCC(=O)O[C@H](COC(=O)CCCCCCCCCCCCCCC)COP(=O)([O-])OCC[NH3+]
- CoA [coenzyme A(4−)]: CHEBI:57287; formula C21H32N7O16P3S, charge -4; SMILES CC(C)(COP(=O)([O-])OP(=O)([O-])OC[C@H]1O[C@@H](n2cnc3c(N)ncnc32)[C@H](O)[C@@H]1OP(=O)([O-])[O-])[C@@H](O)C(=O)NCCC(=O)NCCS
Reaction SMILES (left to right): CCCCCCCCCCCCCCCC(=O)OC[C@@H](O)COP(=O)([O-])OCC[NH3+].CCCCCCCCCCCCCCCCCC(=O)SCCNC(=O)CCNC(=O)[C@H](O)C(C)(C)COP(=O)([O-])OP(=O)([O-])OC[C@H]1O[C@@H](N2C=NC3=C2N=CN=C3N)[C@H](O)[C@@H]1OP(=O)([O-])[O-]>>[H][C@@](COC(=O)CCCCCCCCCCCCCCC)(COP(=O)([O-])OCC[NH3+])OC(=O)CCCCCCCCCCCCCCCCC.CC(C)(COP(=O)([O-])OP(=O)([O-])OC[C@H]1O[C@@H](N2C=NC3=C2N=CN=C3N)[C@H](O)[C@@H]1OP(=O)([O-])[O-])[C@@H](O)C(=O)NCCC(=O)NCCS
Status: approved, chemically balanced.
